Aminomethyltransferase (gcvT, b2905, UniProt P27248); also called Glycine cleavage system T protein

Organism: Escherichia coli K-12 MG1655
EC: 2.1.2.10
General function: Involved in aminomethyltransferase activity
Specific function: The glycine cleavage system catalyzes the degradation of glycine

Reactions
S-Aminomethyldihydrolipoylprotein + Tetrahydrofolic acid <=> Dihydrolipoylprotein + 5,10-Methylene-THF + Ammonia
S-Aminomethyldihydrolipoylprotein; + Tetrahydrofolic acid <=> 5,10-Methylene-THF + Ammonia + dihydrolipoylprotein
[Protein]-S(8)-aminomethyldihydrolipoyllysine + Tetrahydrofolic acid => [protein]-dihydrolipoyllysine + 5,10-Methylene-THF + Ammonia

Metabolites
5,10-Methenyltetrahydrofolate; 5,10-Methenyltetrahydrofolic acid; 5,10-Methylene-THF; Ammonia; Ammonium; Carbon dioxide; Dihydrolipoylprotein; Glycine; Hydrogen ion; N5-Formyl-H4F; NAD; NADH; Tetrahydrofolic acid; Water

Gene Ontology
Component: cell part; cytoplasm; intracellular part
Function: aminomethyltransferase activity; catalytic activity; methyltransferase activity; transferase activity; transferase activity, transferring one-carbon groups
Process: cellular amino acid and derivative metabolic process; cellular amino acid metabolic process; cellular metabolic process; glycine catabolic process; glycine metabolic process; metabolic process; serine family amino acid metabolic process

References
PMID 9278503, PMID 16738553, PMID 9298646, PMID 8375392, PMID 8219277